Olfr1330 (MGI:MGI:3031164)
Organism: Mus musculus
Type: Gene Ontology causal activity model

Annotated activities:
- Or10ak16 acts causally upstream of or within G protein-coupled receptor signaling pathway [sequence alignment: PMID 14611657]
- Or10ak16 acts causally upstream of or within sensory perception of smell [sequence alignment: PMID 14611657]
- Or10ak16 has olfactory receptor activity [sequence alignment: PMID 14611657]
Other statements:
- Or10ak16 (located in membrane) [sequence alignment: PMID 14611657]